Serpine1 (MGI:MGI:97608)
Organism: Mus musculus
Type: Gene Ontology causal activity model

Annotated activities:
- Serpine1 acts causally upstream of or within positive regulation of angiogenesis [mutant phenotype: PMID 21119013]
- Serpine1 acts causally upstream of or within cellular response to transforming growth factor beta stimulus [direct assay: PMID 21829547]
- Serpine1 acts causally upstream of or within regulation of cell population proliferation (occurs in intestine) [genetic interaction: PMID 18258607]
- Serpine1 acts causally upstream of or within placenta development [mutant phenotype: PMID 21119013]
- Serpine1 acts causally upstream of or within regulation of angiogenesis [direct assay: PMID 11818362]
- Serpine1 has protein binding; input Gars1 [physical interaction: PMID 8939962]
- Serpine1 has protein binding; input Tmprss11e [physical interaction: PMID 15328353]
- Serpine1 has serine-type endopeptidase inhibitor activity [direct assay: PMID 15328353]